SHC-transforming protein 1 (SHC1, UniProt P29353)

Organism: Homo sapiens

Reactions it takes part in:
SHC-transforming protein 1 => SHC-transforming protein 1 with phosphorylation; catalysed by Insulin receptor
SHC-transforming protein 1 => GRB2-SHC1-SOS1 complex

Regulation:
Proto-oncogene tyrosine-protein kinase Src activates (+) SHC-transforming protein 1
SHC-transforming protein 1 activates (+) Growth factor receptor-bound protein 2
Epidermal growth factor receptor activates (+) SHC-transforming protein 1
Linker for activation of T-cells family member 1 with Phosphate activates (+) SHC-transforming protein 1
[Erythropoietin:Erythropoietin receptor:1-phosphatidylinositol 4,5-bisphosphate phosphodiesterase gamma-1:Tyrosine-protein kinase JAK2:Tyrosine-protein phosphatase non-receptor type 6] activates (+) SHC-transforming protein 1
SHC-transforming protein 1 activates (+) [Growth factor receptor-bound protein 2:SHC-transforming protein 1:Son of sevenless homolog 1]
[Growth factor receptor-bound protein 2:SHC-transforming protein 1:Son of sevenless homolog 1] activates (+) Guanosine diphosphate